Pathway figure: Signaling and responses to cell interactions
Paper: Balancing cell behavior at boundaries. David G. Wilkinson. J Cell Biol. 2015 Mar 16;208(6):659-660. PMC4362469, F1
Candidate Homo sapiens genes, from OCR of the figure and alias matching: PCDH8, EPHA1, SNAI1

Caption: Signaling and responses to cell interactions. (A) At homotypic contacts of mesoderm cells, the PCP pathway can promote adhesion (green) because PAPC complexes form that have low PCP inhibitory activity. Eph receptor activation that promotes repulsion (red) is weak because coexpressed ephrins have low affinity. Consequently, the balance of cell responses favors adhesion (B). (C) At heterotypic contacts, free PAPC inhibits the PCP pathway. This PAPC activity requires Fz7-induced expression of Snail1. Eph receptors are strongly activated by high affinity ephrins expressed in ectoderm. Consequently, there is a balance of repulsion and adhesion that leads to formation of cleft contacts, characterized by interspersed stretches of adhesion and intercellular gaps (D).
